Organism: Homo sapiens

Complexes listed under this subunit:
1. [this subunit] x11 [PDB; PDB:7d60, PDB:7d65, PDB:7d61]

Subunit: CALHM5